NR2C2
Organism: Homo sapiens
Identifier: P49116
Protein name: Nuclear receptor subfamily 2 group C member 2

Regulation collected from pathway and interaction resources:
- JAZF1 (Juxtaposed with another zinc finger protein 1) inhibits NR2C2 [HINT, HPRD, IntAct, SIGNOR; PMID 15302918, 33961781, 35016035, 36651297]
- MAPK1 (Mitogen-activated protein kinase 1) acts on NR2C2 [dbPTM; PMID 18691976, 19007248, 19690332]
- TAB2 (TGF-beta-activated kinase 1 and MAP3K7-binding protein 2) activates NR2C2 [CancerCellMap, HPRD, KEGG, SPIKE, Wang; PMID 14633987, 17158449]
- TRAF2 (TNF receptor-associated factor 2) activates NR2C2 [CancerCellMap, HPRD, KEGG, Wang; PMID 14633987, 12547194]
- CHUK (Inhibitor of nuclear factor kappa-B kinase subunit alpha) acts on NR2C2 [HPRD, KEGG, PhosphoPoint; PMID 12547194]
- IKBKB (Inhibitor of nuclear factor kappa-B kinase subunit beta) acts on NR2C2 [HPRD, KEGG, PhosphoPoint; PMID 12547194]
- NR2C2AP (Nuclear receptor 2C2-associated protein) inhibits NR2C2 [HPRD, IntAct, Lit-BM-17, Wang; PMID 12486131]
- PRKAA1 (5'-AMP-activated protein kinase catalytic subunit alpha-1) inhibits NR2C2 [SIGNOR, iPTMnet; PMID 21478464]
- PRKAA1+PRKAA2+PRKAB1+PRKAB2+PRKAG1+PRKAG2+PRKAG3 complex inhibits NR2C2 [SIGNOR; PMID 21478464]
- PRKAG2 (5'-AMP-activated protein kinase subunit gamma-2) acts on NR2C2 [SIGNOR; PMID 21478464]
- SMAD6 (SMAD family member 6) inhibits NR2C2 [SIGNOR; PMID 11737269]
- TAB1 (TGF-beta-activated kinase 1 and MAP3K7-binding protein 1) activates NR2C2 [CancerCellMap, HPRD, KEGG; PMID 14743216]
- TRAF6 (TNF receptor-associated factor 6) activates NR2C2 [CancerCellMap, KEGG, NetPath; PMID 14633987]
- Signalling regulators without a cited paper, each activates NR2C2: CD40LG, MAP2K7, PRKCQ, SCYL1, SYK [KEGG]
- Signalling regulators without a cited paper, each inhibits NR2C2: PPM1B [KEGG]
- AR (Androgen receptor) induces transcription of NR2C2 [ExTRI, HTRIdb; PMID 17655826, 20610535]
- DR1 (Protein Dr1) induces transcription of NR2C2 [TRRUST, DoRothEA confidence D; PMID 21126370]
- ELK4 (ETS domain-containing protein Elk-4) induces transcription of NR2C2 [TRRUST, DoRothEA confidence D; PMID 21126370]
- FOXO3 (Forkhead box protein O3) induces transcription of NR2C2 [ExTRI, NTNU.Curated; PMID 18388194]
- STAT3 (Signal transducer and activator of transcription 3) induces transcription of NR2C2 [TRRUST, DoRothEA confidence D; PMID 15764709]
- hsa-miR-143 targets the mRNA of NR2C2 [miRTarBase; PMID 24105952, 28194669]
- hsa-miR-26b-5p targets the mRNA of NR2C2 [miRTarBase; PMID 24565101]
- Small molecules without a cited paper, each acts on NR2C2: 444795 [CancerDrugsDB]
- Phosphorylation at Ser19 by MAPK1 [dbPTM; PMID 19690332]
- Phosphorylation at Ser68 by MAPK1 [dbPTM; PMID 18691976, 19007248]
- Phosphorylation at Ser351 by PRKAG2 [SIGNOR; PMID 21478464]; PRKAG1 [SIGNOR; PMID 21478464]; PRKAG3 [SIGNOR; PMID 21478464]; PRKAA1 [SIGNOR; PMID 21478464]; PRKAB1 [SIGNOR; PMID 21478464]; PRKAB2 [SIGNOR; PMID 21478464]; PRKAA2 [SIGNOR; PMID 21478464]
- Binding partners, no direction known: CDC37 [CancerCellMap, HPRD; PMID 14743216]; FKBP5 [CancerCellMap, HPRD; PMID 14743216]; HSP90AA1 [CancerCellMap, HPRD; PMID 14743216]; HSP90AB1 [CancerCellMap, HPRD; PMID 14743216]; NR2C2 [HINT, NetPath; PMID 15302918, 21068381, 36651297, 14633987]; PEBP1 [CancerCellMap, HPRD; PMID 11585904]; TAB3 [CancerCellMap, NetPath, Wang; PMID 14633987]

Intercellular roles and location: intracellular, receptor
NetPath pathways: Androgen receptor (AR)
SignaLink pathways: Nuclear hormone receptor